Epg5 (MGI:MGI:1918673)
GO-CAM causal activity model. Organism: Mus musculus.

Annotated activities:
- Epg5 acts causally upstream of or within autophagosome maturation (occurs in fibroblast) [mutant phenotype: PMID 23479740]
- Epg5 has no recorded molecular function [no data found: GO_REF:0000015]
- Epg5 acts causally upstream of or within endocytic recycling (occurs in fibroblast) [mutant phenotype: PMID 23479740]
- Epg5 acts causally upstream of or within autophagy (occurs in spinal cord; occurs in spinal cord motor neuron) [mutant phenotype: PMID 23479740]